Relations of Homo sapiens RN7SL14P in Comparative Toxicogenomics Database, through Pathway Commons

RN7SL14P is affected by testosterone [PMID 33359661].